Organism: Homo sapiens
Source: miRTarBase
Content: experimentally tested microRNA to target interactions; genes are those of the organism named

Weak evidence from HITS-CLIP, PMID 19536157 (5):
TOPAZ1, NFATC2IP, BFAR, POU5F1, CORO1C

Weak evidence from HITS-CLIP, PMID 22927820 (1):
- STAC2 (SH3 and cysteine rich domain 2)

Weak evidence from HITS-CLIP, PMID 23313552 (11):
CACNG8 CACUL1 CRCP KBTBD6 KLHL7 RBM23 DIPK2B GAPVD1 DNAJC10 FKBP14 CORO7

Weak evidence from HITS-CLIP, PMID 23706177 (3):
- HERPUD1 (homocysteine inducible ER protein with ubiquitin like domain 1)
- SLC19A3 (solute carrier family 19 member 3)
- ZNF383 (zinc finger protein 383)

Weak evidence from HITS-CLIP, PMID 23824327 (58):
EIF2A, HUS1, TIRAP, C15orf40, CREG2, FXN, KCNN3, ZNF708, ATCAY, CRKL, FBLIM1, ZNF724, GAN, ZNF347, LACTB, ANKRD36, UGGT1, AGO3, BLOC1S3, TIMM50, CYB5D1, NSD3, EMP2, HSPA4L, FLVCR1,
TMOD2, ANKRD44, NCR3LG1, PDLIM3, RBBP4, CARHSP1, IDE, RUNDC1, RPP14, IVD, GABPB1, TERF2, OPA3, PIGG, RTN2, C2orf68, TRIM72, ADK, PLSCR1, STAT1, HACD4, HES2, NUBPL, ZNF101, SNX2,
HARBI1, RTL10, TRIP11, SLC30A6, SEC24D, CACNB2, PDE6A, ZNF517

Weak evidence from HITS-CLIP, PMID 27418678 (1):
- SSTR2 (somatostatin receptor 2)

Weak evidence from HITS-CLIP, PMID 28735896 (1):
ERC1

Weak evidence from PAR-CLIP, PMID 20371350 (5):
PAWR, SKI, SURF6, ZNF460, ZNF805

Weak evidence from PAR-CLIP, PMID 21572407 (4):
KIAA1143 PRKACB PRR14L SIPA1L2

Weak evidence from PAR-CLIP, PMID 22012620 (19):
- ABCG2 (ATP binding cassette subfamily G member 2 (JR blood group))
- BEST3 (bestrophin 3)
- CNGB1 (cyclic nucleotide gated channel subunit beta 1)
- ERN1 (endoplasmic reticulum to nucleus signaling 1)
- FRS2 (fibroblast growth factor receptor substrate 2)
- GP5 (glycoprotein V platelet)
- HNRNPA1 (heterogeneous nuclear ribonucleoprotein A1)
- HNRNPA2B1 (heterogeneous nuclear ribonucleoprotein A2/B1)
- KY (kyphoscoliosis peptidase)
- LVRN (laeverin)
- MCMDC2 (minichromosome maintenance domain containing 2)
- PYGO1 (pygopus family PHD finger 1)
- RDH11 (retinol dehydrogenase 11)
- RELCH (RAB11 binding and LisH domain, coiled-coil and HEAT repeat containing)
- SEC61A2 (SEC61 translocon subunit alpha 2)
- SGO1 (shugoshin 1)
- TBPL2 (TATA-box binding protein like 2)
- TMEM184B (transmembrane protein 184B)
- ZNF704 (zinc finger protein 704)

Weak evidence from PAR-CLIP, PMID 22100165 (22):
AGAP9 AGPS CACNA2D4 CISD2 CLCN6 CRACD MRPL3 MRPS5 NUDT3 PAPOLG PNKD RNF152 SEC14L3 SEMA4G SLC36A4 TAF8 TBC1D8B TCN2 TGFA TMEM215 TOX4 ZRANB2

Weak evidence from PAR-CLIP, PMID 22291592 (2):
- PHF12 (PHD finger protein 12)
- RPS15A (ribosomal protein S15a)

Weak evidence from PAR-CLIP, PMID 23446348 (5):
ZFAND5, PEX26, COPS8, PNISR, MFN1

Weak evidence from PAR-CLIP, PMID 23592263 (7):
VPS35, YWHAE, PTCD3, MPLKIP, TANGO2, PDE4D, LAX1

Weak evidence from PAR-CLIP, PMID 26701625 (5):
ZNF560 ELOC ZNF587 TYRO3 SACK1B

Weak evidence from PAR-CLIP, PMID 27292025 (8):
DNTTIP2, GNE, HOXD9, MSMO1, PLEKHG2, POLR1A, SH3BP2, TEDDM1

microRNA: hsa-miR-7158-3p
